AMP biosynthesis via salvage pathway in Listeria monocytogenes serotype 4b (strain F2365)

Class: Purine metabolism

Sub-pathway: AMP from ADP
Step 1 of 1: Adenylate kinase, gene adk (LMOf2365_2584), UniProt Q71WG7, EC 2.7.4.3
  AMP + ATP = 2 ADP [RHEA:12973]
  Location: Cytoplasm
  Function: Catalyzes the reversible transfer of the terminal phosphate group between ATP and AMP. Plays an important role in cellular energy homeostasis and in adenine nucleotide metabolism.
  Evidence for the pathway: by sequence model

Sub-pathway: AMP from adenine
Step 1 of 1: Adenine phosphoribosyltransferase, gene apt (LMOf2365_1543), UniProt Q71ZE6, EC 2.4.2.7
  AMP + diphosphate = 5-phospho-alpha-D-ribose 1-diphosphate + adenine [RHEA:16609]
  Location: Cytoplasm
  Function: Catalyzes a salvage reaction resulting in the formation of AMP, that is energically less costly than de novo synthesis.
  Evidence for the pathway: by sequence model
